LTF: innate immunity interactions
Curated in InnateDB. Organism: Homo sapiens.

- CEBPE interacts with LTF (physical association; LTF dna). electrophoretic mobility supershift assay, epithelial cell, embryonic kidney cell line, PMID 15588942; chromatin immunoprecipitation assay, promyelocytic leukemia cell line, PMID 12522000
- LTF interacts with CD14 (physical association). biosensor, PMID 11083760; affinity chromatography technology, PMID 11083760
- LTF interacts with CEBPA (physical association; LTF dna). unspecified method, PMID 10845904; electrophoretic mobility supershift assay, epithelial cell, embryonic kidney cell line, PMID 15588942; chromatin immunoprecipitation assay, promyelocytic leukemia cell line, PMID 12522000
- LTF interacts with CEBPD (physical association; LTF dna). electrophoretic mobility supershift assay, epithelial cell, embryonic kidney cell line, PMID 15588942
- ZNF250 interacts with LTF (physical association). anti tag coimmunoprecipitation, epithelial cell, embryonic kidney cell line, PMID 26186194